phycoerythrobilin biosynthesis II (MetaCyc pathway; reactions matched in BKMS-react)

1. (3Z)-phycoerythrobilin + 2 oxidized ferredoxin = biliverdin IXalpha + 2 reduced ferredoxin + 4 H+
   enzyme: phycoerythrobilin synthase (EC 1.3.7.6)
   note: natural substrates, multi-step reaction, generic, protein
   ids: MetaCyc RXN-9292; BRENDA BR48880
2. (3Z)-phycoerythrobilin = (3E)-phycoerythrobilin
   enzyme:  (EC 5.2.1)
   note: natural substrates
   ids: MetaCyc RXN-15985
3. protoheme + 6 reduced ferredoxin [iron-sulfur] cluster + 3 O2 + 6 H+ = biliverdin + Fe2+ + CO + 6 oxidized ferredoxin [iron-sulfur] cluster + 3 H2O
   enzyme: heme oxygenase (biliverdin-producing, ferredoxin) (EC 1.14.15.20)
   note: natural substrates, generic, protein
   ids: MetaCyc RXN-17523; BRENDA BR51703
Gene names in square brackets are Swiss-Prot proteins with that EC number.